Fatty acid biosynthesis in Cupriavidus necator (strain ATCC 17699 / DSM 428 / KCTC 22496 / NCIMB 10442 / H16 / Stanier 337) (Ralstonia eutropha)

Class: Lipid metabolism

Member: Acyl carrier protein, gene acpP (H16_A2566), UniProt Q0K8M2
  Location: Cytoplasm
  Function: Carrier of the growing fatty acid chain in fatty acid biosynthesis.
  Evidence for the pathway: by sequence model
Member: Beta-ketoacyl-[acyl-carrier-protein] synthase III, gene fabH (H16_A2569), UniProt Q0K8L9, EC 2.3.1.180
  malonyl-[ACP] + acetyl-CoA + H(+) = 3-oxobutanoyl-[ACP] + CO2 + CoA [RHEA:12080]
  Location: Cytoplasm
  Function: Catalyzes the condensation reaction of fatty acid synthesis by the addition to an acyl acceptor of two carbons from malonyl-ACP. Catalyzes the first condensation reaction which initiates fatty acid synthesis and may therefore play a role in governing the total rate of fatty acid production. Possesses both acetoacetyl-ACP synthase and acetyl transacylase activities. Its substrate specificity determines the biosynthesis of branched-chain and/or straight-chain of fatty acids.
  Evidence for the pathway: by sequence model
